Complex: SRC-TNFRSF11A-TRAF6 complex
Species: Homo sapiens
Database: CORUM
Functions: signaling; tumor necrosis factor receptor superfamily binding
Drugs: The clinically approved drugs both, dasatinib and bosutinib, are Src/Abl kinase inhibitor drugs and induce anti-inflammatory macrophages by inhibiting the salt-inducible kinases (PMID: 24692691; 25351958). Dasatinib potently inhibits the proliferation of many Triple-negative breast cancer (TNBC) cell lines. Bosutinib reduced the efficacy of Dasatinib in triple-negative breast cancer cell lines (PMID: 24692691).
Purification: anti tag coimmunoprecipitation
Reference: PMID 10635328

Subunits (3):
- SRC (SRC proto-oncogene, non-receptor tyrosine kinase): Proto-oncogene tyrosine-protein kinase Src
- TNFRSF11A (TNF receptor superfamily member 11a): Tumor necrosis factor receptor superfamily member 11A
- TRAF6 (TNF receptor associated factor 6): TNF receptor-associated factor 6
